Target: CYP2A6
Organism: Homo sapiens
Identifier: P11509
Protein name: Cytochrome P450 2A6

Regulation collected from pathway and interaction resources:
NR3C1 (Glucocorticoid receptor) induces transcription of CYP2A6 [ExTRI, GEREDB, IntAct, NTNU.Curated, DoRothEA confidence D; PMID 17978169, 19702528]
CEBPA (CCAAT/enhancer-binding protein alpha) induces transcription of CYP2A6 [ExTRI, NTNU.Curated; PMID 15671201]
NFYA (Nuclear transcription factor Y subunit alpha) induces transcription of CYP2A6 [TRRUST, DoRothEA confidence D; PMID 15247629]
POU2F1 (POU domain, class 2, transcription factor 1) induces transcription of CYP2A6 [ExTRI, NTNU.Curated; PMID 15671201]
Small molecules without a cited paper, each acts on CYP2A6: 148124, 3385, 3690, 3902 [CancerDrugsDB]

Intercellular roles and location: intracellular, receptor, transmembrane